PAX5 (Homo sapiens): relations recorded in Comparative Toxicogenomics Database
Pathway Commons computed the links between genes from records about chemicals. Many just mean that two genes share a chemical or a treatment in the cited papers.

PAX5 has its expression controlled by NOG [PMID 27188386].
PAX5 is affected by 17beta-estradiol [PMID 17404688]; 4,4'-sulfonyldiphenol [PMID 31601247]; Aflatoxin B2 alpha [PMID 30157460]; Arsenic Trioxide [PMID 20458559]; N(alpha)-methyl-L-tryptophan [PMID 31054353]; S-(1,2-dichlorovinyl)-L-cysteine [PMID 35811015]; aflatoxin B1 [PMID 27153756, 30157460]; all-trans-retinoic acid [PMID 21934132]; arsenite(3-) [PMID 23974009]; benzo[a]pyrene [PMID 27901495, 30157460]; bisphenol A [PMID 31601247, 31715268, 32156529]; cadmium atom [PMID 35301059]; cadmium dichloride [PMID 12160620]; capecitabine [PMID 36183961]; dexamethasone [PMID 34742744]; dorsomorphin [PMID 27188386]; entinostat [PMID 26272509, 27188386]; fulvestrant [PMID 12154049, 31601247]; irinotecan [PMID 18927307]; lipopolysaccharide [PMID 35811015]; progesterone [PMID 17404688]; raloxifene hydrochloride [PMID 12154049]; sodium arsenite [PMID 34032870]; testosterone [PMID 33359661]; valproic acid [PMID 28001369].
PAX5 is in a complex with BRD4.